Hydroxyisourate hydrolase (hiuH, b1970, UniProt P76341)

Organism: Escherichia coli K-12 MG1655
EC: 3.5.2.17

Reactions:
5-Hydroxyisourate + Water <=> 5-Hydroxy-2-oxo-4-ureido-2,5-dihydro-1H-imidazole-5-carboxylate

Metabolites:
5-Hydroxy-2-oxo-4-ureido-2,5-dihydro-1H-imidazole-5-carboxylate; 5-Hydroxyisourate; Water